Type: phenotype
Organism: Homo sapiens

Curated causal relations that act on it:
ACE2 (Angiotensin-converting enzyme 2) up-regulates [this phenotype] (indirect).
  Evidence (PMID 18554741; Homo sapiens): Endocytosis of the Receptor-Binding Domain of SARS-CoV Spike Protein Together With Virus Receptor ACE2. Here, we demonstrate that the RBD spike protein alone can be internalized together with ACE2. We propose that after binding to ACE2, the RBD spike protein activates the ACE2 mediated cellular endocytosis signal pathway, by which SARS-CoV enters the susceptible cells.

AP-2/clathrin vescicle (complex: 1-phosphatidyl-1D-myo-inositol 4,5-bisphosphate, CLTA, CLTB, CLTCL1, CLTC, AP-2 complex) up-regulates [this phenotype] (indirect).
  Evidence (PMID 17522231): These results suggest that when SARS-CoV binds ACE2 it is internalized and penetrates early endosomes in a clathrin-dependent manner  The clathrin-dependent endocytosis is initiated by the binding of adaptor protein 2 (AP2) complexes to the cytoplasmic tail of the cell-surface receptors, which recruits clathrins

CoV2 Spike protein-ACE2 (complex: S, ACE2) up-regulates [this phenotype] (indirect).
  Evidence (PMID 32221306; Homo sapiens): We demonstrated that SARS-CoV-2 S protein entry on 293/hACE2 cells is mainly mediated through endocytosis, and that PIKfyve, TPC2, and cathepsin L are critical for virus entry. We further found that SARS-CoV-2 S protein could trigger syncytia in 293/hACE2 cells independent of exogenous protease.

CoV2 spike protein-NRP1 (complex: NRP1, S) up-regulates [this phenotype].
  Evidence (PMID 33082293; Mus musculus, olfactory epithelium): NRP mediates entry of nanoparticles coated with SARS-CoV-2 (SARS-2) S–derived CendR peptides into cultured cells, olfactory epithelium, and the central nervous system of mice.

MYO1E (Unconventional myosin-Ie) up-regulates [this phenotype] (indirect).
  Evidence (PMID 17257598; Rattus norvegicus, brain): We describe binding of two PRD-containing endocytic proteins, dynamin and synaptojanin-1, to the SH3 domain of Myo1E. This interaction was detected both in vitro, using pull-downs of purified proteins, and in vivo, using immunoprecipitation of protein complexes from synapse-enriched brain extract and immunolocalization of Myo1E and dynamin. Our observation of the interaction between human Myo1E and endocytic proteins suggests that this longtailed myosin may play a role in clathrin-dependent endocytosis.Interaction between Myo1E SH3 domain and PRD-containing endocytic proteins may promote recruitment of Myo1E to clathrin-coated structures since an inactivating mutation in the SH3 domain reduced Myo1E localization to clathrin-containing puncta.

PI4KB (Phosphatidylinositol 4-kinase beta) up-regulates [this phenotype] (indirect).
  Evidence (PMID 22253445; Chlorocebus aethiops, Vero cell): PI4KB knockdown inhibits SARS-CoV S-mediated entry, whereas PI3KR1 knockdown increases SARS-CoV S-mediated entry

Spike protein-ACE2 (complex: S, ACE2) up-regulates [this phenotype] (indirect).
  Evidence (PMID 18554741; Homo sapiens): Endocytosis of the Receptor-Binding Domain of SARS-CoV Spike Protein Together With Virus Receptor ACE2. Here, we demonstrate that the RBD spike protein alone can be internalized together with ACE2. We propose that after binding to ACE2, the RBD spike protein activates the ACE2 mediated cellular endocytosis signal pathway, by which SARS-CoV enters the susceptible cells.

phosphatidylinositol 4-phosphate (small molecule) up-regulates [this phenotype] (indirect).
  Evidence (PMID 22253445; Chlorocebus aethiops): Further research suggested that PI4P plays an essential role in SARS-CoV spike-mediated entry, which is regulated by the PI4P lipid microenvironment.

SACM1L (Phosphatidylinositol-3-phosphatase SAC1) down-regulates [this phenotype] (indirect).
  Evidence (PMID 22253445; Chlorocebus aethiops, Vero cell): Ectopic Expression of Sac1 Phosphatase Inhibits SARS-CoV S-mediated Entry

Regulated entity: Receptor_mediated_ endocytosis
Identifier: SIGNOR-PH121